taxadiene synthase
Rhea reaction RHEA:20912

Enzyme classification: EC 4.2.3.17, taxadiene synthase
Equation: (2E,6E,10E)-geranylgeranyl diphosphate = taxa-4(5),11(12)-diene + diphosphate
Participants:
- (2E,6E,10E)-geranylgeranyl diphosphate [2-trans,6-trans,10-trans-geranylgeranyl diphosphate(3−)]: CHEBI:58756; formula C20H33O7P2, charge -3; SMILES CC(C)=CCC/C(C)=C/CC/C(C)=C/CC/C(C)=C/COP(=O)([O-])OP(=O)([O-])[O-]
- taxa-4(5),11(12)-diene [taxa-4,11-diene]: CHEBI:30037; formula C20H32, charge 0; SMILES CC1=CCC[C@@]2(C)CCC3=C(C)CC[C@@H](C[C@H]12)C3(C)C
- diphosphate [diphosphate(3−)]: CHEBI:33019; formula HO7P2, charge -3; SMILES O=P([O-])([O-])OP(=O)([O-])O
Reaction SMILES (left to right): CC(C)=CCC/C(C)=C/CC/C(C)=C/CC/C(C)=C/COP(=O)([O-])OP(=O)([O-])[O-]>>[H][C@]12CCC(C)=C(CC[C@]3(C)CCC=C(C)[C@@]3([H])C1)C2(C)C.O=P([O-])([O-])OP(=O)([O-])O
Status: approved, chemically balanced.
Gene Ontology function: GO:0050553 taxadiene synthase activity
Cross-references: KEGG R06305

Enzymes curated in Swiss-Prot (4 proteins, 3 organisms):
- Taxus brevifolia (Pacific yew): TDC1, Taxadiene synthase (Q41594; physiological direction left-to-right; experimental; PMID:7574719)
- Taxus chinensis (Chinese yew) (Taxus wallichiana var. chinensis): TDC2, Taxadiene synthase 2, chloroplastic (A0AA38CJ97; physiological direction left-to-right; experimental; PMID:34267359); TDC1, Taxadiene synthase 1, chloroplastic (Q9FT37; physiological direction left-to-right; experimental; PMID:34267359, PMID:37897038, PMID:38271490)
- Taxus baccata (English yew): TDC1, Taxadiene synthase (Q93YA3; physiological direction left-to-right; by similarity)

Literature: PMID:21160477, PMID:7574719, PMID:9016812, PMID:11137819, PMID:7721772, PMID:10864451, PMID:8608134
